Compound: Asparenomycin A
KEGG compound C17400

Properties:
* Formula: C14H16N2O6S
* Exact mass: 340.0729
* Mol weight: 340.3516

Cross-references:
* PubChem: 96023753
* ChEBI: 81062
* KNApSAcK: C00018349
* NIKKAJI: J20.599K
